4-(2-(5,6,7,8-tetrahydro-5,5,8,8-tetramethyl-2-naphthalenyl)-1-propenyl)benzoic acid
Rattus norvegicus, Comparative Toxicogenomics Database, MeSH C038864

4-(2-(5,6,7,8-tetrahydro-5,5,8,8-tetramethyl-2-naphthalenyl)-1-propenyl)benzoic acid results in increased expression of mRNA:
- Lrat, Rbp1 (PMID 12576510)

4-(2-(5,6,7,8-tetrahydro-5,5,8,8-tetramethyl-2-naphthalenyl)-1-propenyl)benzoic acid results in increased expression of protein:
- Slc2a4 (PMID 16273324)

4-(2-(5,6,7,8-tetrahydro-5,5,8,8-tetramethyl-2-naphthalenyl)-1-propenyl)benzoic acid results in increased phosphorylation of protein:
- Tbc1d4 (PMID 18063688)
